CFAP44 (Homo sapiens): relations recorded in Comparative Toxicogenomics Database
Gene-to-gene relations here were derived automatically, often by joining two papers through a shared chemical. They need not mean that one gene acts on the other.

CFAP44 has its expression controlled by NOG [PMID 27188386].
CFAP44 is affected by Arsenic [PMID 35994080]; N(alpha)-methyl-L-tryptophan [PMID 31054353]; Resveratrol [PMID 23557933]; aflatoxin M1 [PMID 30928695]; all-trans-retinoic acid [PMID 33167477]; benzo[a]pyrene [PMID 27901495]; bis(2-ethylhexyl) phthalate [PMID 31163220]; cisplatin [PMID 27392435]; cyclosporin A [PMID 27989131]; dorsomorphin [PMID 27188386]; entinostat [PMID 27188386]; hydroquinone [PMID 31256213]; iron dichloride [PMID 35984750]; methotrexate [PMID 17400583]; nickel sulfate [PMID 22714537]; pentanal [PMID 26079696]; perfluorooctane-1-sulfonic acid [PMID 27153767]; sodium arsenite [PMID 22714537]; thimerosal [PMID 27188386]; trichostatin A [PMID 24935251]; triclosan [PMID 30510588]; tris(2-butoxyethyl) phosphate [PMID 29024780]; valproic acid [PMID 23179753, 25979313, 26272509, 27188386, 29154799]; vorinostat [PMID 27188386].